BioModels BIOMD0000000434: McAuley2012 - Whole-body Cholesterol Metabolism

Organism: Homo sapiens
Publication: PMID 23046614
Annotated as: GO:0007571, GO:0008203

McAuley2012 - Whole-body Cholesterol Metabolism
Lipid metabolism has a key role to play in human longevity and healthy aging. A whole-body mathematical model of cholesterol metabolism that explores the changes in both the rate of intestinal cholesterol absorption and the hepatic rate of clearance of LDL-C from the plasma, has been presented here. The model showed that of these two mechanisms, changes to the rate of LDL-C removal from the plasma with age had the most significant effect on cholesterol metabolism.
The original SBML model file was generated using MathSBML 2.5.1.
This model is described in the article:
A whole-body mathematical model of cholesterol metabolism and its age-associated dysregulation.
Mc Auley MM, Wilkinson DJ, Jones JJ, Kirkwood TT.
BMC Syst Biol. 2012 Oct 10;6(1):130.
Abstract:
BACKGROUND: Global demographic changes have stimulated marked interest in the process of ageing. There has been, and will continue to be, an unrelenting rise in the number of the oldest old ( >85 years of age). Together with an ageing population there comes an increase in the prevalence of age related disease. Of the diseases of ageing, cardiovascular disease (CVD) has by far the highest prevalence. It is regarded that a finely tuned lipid profile may help to prevent CVD as there is a long established relationship between alterations to lipid metabolism and CVD risk. In fact elevated plasma cholesterol, particularly Low Density Lipoprotein Cholesterol (LDL-C) has consistently stood out as a risk factor for having a cardiovascular event. Moreover it is widely acknowledged that LDL-C may rise with age in both sexes in a wide variety of groups. The aim of this work was to use a whole-body mathematical model to investigate why LDL-C rises with age, and to test the hypothesis that mechanistic changes to cholesterol absorption and LDL-C removal from the plasma are responsible for the rise. The whole-body mechanistic nature of the model differs from previous models of cholesterol metabolism which have either focused on intracellular cholesterol homeostasis or have concentrated on an isolated area of lipoprotein dynamics. The model integrates both current and previously published data relating to molecular biology, physiology, ageing and nutrition in an integrated fashion.
RESULTS: The model was used to test the hypothesis that alterations to the rate of cholesterol absorption and changes to the rate of removal of LDL-C from the plasma are integral to understanding why LDL-C rises with age. The model demonstrates that increasing the rate of intestinal cholesterol absorption from 50% to 80% by age 65 years can result in an increase of LDL-C by as much as 34mg/dL in a hypothetical male subject. The model also shows that decreasing the rate of hepatic clearance of LDL-C gradually to 50% by age 65 years can result in an increase of LDL-C by as much as 116mg/dL.
CONCLUSIONS: Our model clearly demonstrates that of the two putative mechanisms that have been implicated in the dysregulation of cholesterol metabolism with age, alterations to the removal rate of plasma LDL-C has the most significant impact on cholesterol metabolism and small changes to the number of hepatic LDL receptors can result in a significant rise in LDL-C. This first whole-body systems based model of cholesterol balance could potentially be used as a tool to further improve our understanding of whole-body cholesterol metabolism and its dysregulation with age. Furthermore, given further fine tuning the model may help to investigate potential dietary and lifestyle regimes that have the potential to mitigate the effects aging has on cholesterol metabolism.

Compartments: Intake (size 1); Intestine (size 1) BTO:0000648; HepaticTissue (size 1) FMA:15815; PeripheralTissue (size 1) FMA:9637; Plasma (size 1) BTO:0000131; Excreted (size 1)

Species
- DC: symbol species_1; in Intake; initial 304; fixed; CHEBI:16113
- IC: symbol species_2; in Intestine; initial 3150; CHEBI:16113
- ICS: symbol species_3; in Intestine; initial 0; fixed
- HBS: symbol species_4; in HepaticTissue; initial 400; CHEBI:22868
- IBS: symbol species_5; in Intestine; initial 467; CHEBI:22868
- EBS: symbol species_6; in Excreted; initial 0; CHEBI:22868
- HFC: symbol species_7; in HepaticTissue; initial 60000; CHEBI:16113
- EC: symbol species_8; in Excreted; initial 0; CHEBI:16113
- INHDLS: symbol species_9; in Plasma; initial 0; fixed
- NHDL: symbol species_10; in Plasma; initial 100; UniProt Q00341 HDLBP
- PFC: symbol species_11; in PeripheralTissue; initial 57516; CHEBI:16113
- HCS: symbol species_12; in HepaticTissue; initial 0; fixed
- HCE: symbol species_13; in HepaticTissue; initial 10000; CHEBI:17002
- ACAT: symbol species_14; in HepaticTissue; initial 100; CHEBI:17984; UniProt P04180 LCAT
- CEH: symbol species_15; in HepaticTissue; initial 100; UniProt Q6PIU2 NCEH1
- HNHDLS: symbol species_16; in HepaticTissue; initial 0; fixed
- VLDLC: symbol species_17; in Plasma; initial 20; UniProt P98155 VLDLR
- HLDLRs: symbol species_18; in HepaticTissue; initial 100; UniProt P01130 LDLR
- HLDLRsS: symbol species_19; in HepaticTissue; initial 600; fixed
- HLDLRD: symbol species_20; in HepaticTissue; initial 0
- IDLC: symbol species_21; in Plasma; initial 20; UniProt P01130 LDLR
- LPL: symbol species_22; in Plasma; initial 100; UniProt P06858 LPL
- LDLC: symbol species_23; in Plasma; initial 100; UniProt P01130 LDLR
- HSL: symbol species_24; in Plasma; initial 100; UniProt Q05469 LIPE
- PLDLRs: symbol species_25; in PeripheralTissue; initial 100; UniProt P01130 LDLR
- PLDLRsS: symbol species_26; in PeripheralTissue; initial 575.16; fixed
- PLDLRD: symbol species_27; in PeripheralTissue; initial 0
- PCE: symbol species_28; in PeripheralTissue; initial 9363; CHEBI:17002
- PSS: symbol species_29; in PeripheralTissue; initial 0
- HDLC: symbol species_30; in Plasma; initial 45; UniProt Q00341 HDLBP
- LCAT: symbol species_31; in Plasma; initial 100; CHEBI:61995; UniProt P04180 LCAT
- PCS: symbol species_32; in PeripheralTissue; initial 0; fixed
- CETP: symbol species_33; in Plasma; initial 100; UniProt P11597 CETP
- SRB1: symbol species_34; in HepaticTissue; initial 100; UniProt Q8WTV0 SCARB1

Reactions
1. Ingestion: DC => IC
   modifier: DC
   rate = k1 * species_1
   with k1 = 1
   GO:0070508
2. Intestinal Cholesterol Synthesis: ICS => IC
   modifiers: IC
   rate = function_1(ICSmax, species_2, ICt, IS)
   with ICSmax = 100, ICt = 3120, IS = 5
   GO:0006695
3. Bile Salt Release: HBS => IBS
   modifier: HBS
   rate = k1 * species_4
   with k1 = 6
   GO:0015721
4. Bile Salt Return: IBS => HBS
   modifier: IBS
   rate = k1 * species_5
   with k1 = 4.29
   GO:0015721
5. Bile Salt Excretion: IBS => EBS
   modifier: IBS
   rate = k1 * species_5
   with k1 = 0.856
   GO:0015721
6. Bile Salt Synthesis: HFC => HBS
   modifiers: HBS, HFC
   rate = function_2(k5, species_7, species_4)
   with k5 = 2.66
   GO:0006699
7. Cholesterol Absorption: IC => HFC
   modifiers: IBS (raises the rate), IC
   rate = function_3(k6, species_2, species_5)
   with k6 = 0.0005286
   GO:0030299
8. Cholesterol Excretion: IC => EC
   modifiers: IBS (raises the rate), IC
   rate = function_4(k7, species_2, species_5)
   with k7 = 0.0005286
   GO:0033344
9. Intestinal Nascent HDL Synthesis: INHDLS => NHDL
   modifiers: PFC (raises the rate)
   rate = function_5(k8, species_11)
   with k8 = 0.0005
   GO:0042158
10. Billary Cholesterol Release: HFC => IC
   modifiers: HFC
   rate = function_6(BCRmax, BCRt, species_7, BS)
   with BCRmax = 2000, BCRt = 55326, BS = 5
11. Hepatic Cholesterol Synthesis: HCS => HFC
   modifiers: HFC
   rate = function_7(HCSmax, species_7, HCSt, HS)
   with HCSmax = 500, HCSt = 93925, HS = 5
12. Hepatic Cholesterol Storage: HFC => HCE
   modifiers: ACAT (raises the rate), HFC
   rate = function_8(k9, species_14, species_7)
   with k9 = 1
13. Release of Stored Cholesterol: HCE => HFC
   modifiers: CEH (raises the rate), HCE
   rate = function_9(k10, species_15, species_13)
   with k10 = 5.998
14. Hepatic Nascent HDL Synthesis: HNHDLS => NHDL
   modifiers: PFC (raises the rate)
   rate = function_10(k11, species_11)
   with k11 = 0.005
   GO:0042158
15. VLDL Cholesterol Formation: HFC => VLDLC
   modifier: HFC
   rate = k1 * species_7
   with k1 = 0.016
16. Hepatic LDLR Synthesis: HLDLRsS => HLDLRs
   modifiers: HLDLRsS, HFC (lowers the rate)
   rate = function_11(khrs, species_19, species_7)
   with khrs = 100
17. Hepatic LDL Receptor Degradation: HLDLRs => HLDLRD
   modifier: HLDLRs
   rate = k1 * species_18
   with k1 = 0.01
18. VLDL Cholesterol ReUptake: VLDLC => HFC
   modifier: VLDLC
   rate = k1 * species_17
   with k1 = 0.0496
19. IDL Cholesterol Formation: VLDLC => IDLC
   modifiers: VLDLC, LPL (raises the rate)
   rate = function_12(k15, species_17, species_22)
   with k15 = 0.43
20. IDL Cholesterol ReUptake: IDLC => HFC
   modifier: IDLC
   rate = k1 * species_21
   with k1 = 0.054
21. LDL Cholesterol Formation: IDLC => LDLC
   modifiers: HSL (raises the rate), IDLC
   rate = function_13(k17, species_21, species_24)
   with k17 = 0.38
22. Receptor Dependent Hepatic Uptake: LDLC => HFC
   modifiers: HLDLRs (raises the rate), LDLC
   rate = function_14(k18, species_23, species_18)
   with k18 = 0.068
23. Receptor Independent Hepatic Uptake: LDLC => HFC
   modifier: LDLC
   rate = k1 * species_23
   with k1 = 0.005
24. Receptor Dependent Peripheral Uptake: LDLC => PFC
   modifiers: PLDLRs (raises the rate), LDLC
   rate = function_15(k20, species_25, species_23)
   with k20 = 0.00675
25. Receptor Independent Peripheral Uptake: LDLC => PFC
   modifier: LDLC
   rate = k1 * species_23
   with k1 = 5e-06
26. Peripheral LDLR Synthesis: PLDLRsS => PLDLRs
   modifiers: PFC (lowers the rate), PLDLRsS
   rate = function_16(kprs, species_26, species_11)
   with kprs = 100
27. Peripheral LDL Receptor Degradation: PLDLRs => PLDLRD
   modifier: PLDLRs
   rate = k1 * species_25
   with k1 = 0.01
28. Peripheral Cholesterol Storage: PFC => PCE
   modifiers: ACAT (raises the rate), PFC
   rate = function_17(k23, species_14, species_11)
   with k23 = 0.017386
29. Release of Stored Peripheral Cholesterol: PCE => PFC
   modifiers: CEH (raises the rate), PCE
   rate = function_18(k24, species_15, species_28)
   with k24 = 0.1068
30. Peripheral Steroid Production: PFC => PSS
   modifier: PFC
   rate = k1 * species_11
   with k1 = 0.0005
31. HDL Cholesterol Formation: PFC + NHDL => HDLC
   modifiers: LCAT (raises the rate), PFC, NHDL
   rate = function_19(k26, species_11, species_10, species_31)
   with k26 = 1.5e-05
32. Peripheral Cholesterol Synthesis: PCS => PFC
   modifier: PFC
   rate = function_20(PCSmax, species_11, PPCt, PCSS)
   with PCSmax = 500, PPCt = 80342, PCSS = 5
33. CETP Mediated Transfer To VLDL: HDLC => VLDLC
   modifiers: CETP (raises the rate), HDLC
   rate = function_21(k27, species_30, species_33)
   with k27 = 0.01
   GO:0030301
34. CETP Mediated TransferTo LDL: HDLC => LDLC
   modifiers: CETP (raises the rate), HDLC
   rate = function_22(k28, species_30, species_33)
   with k28 = 0.001
   GO:0030301
35. Reverse Cholesterol Transport: HDLC => HFC
   modifiers: SRB1 (raises the rate), HDLC
   rate = function_23(k29, species_30, species_34)
   with k29 = 0.05
   GO:0043691

Functions
- function_1(ICSmax, IC, ICt, IS) = ICSmax / (1 + (IC / ICt)^IS)
- function_2(k5, HFC, HBS) = k5 * HFC / HBS
- function_3(k6, IC, IBS) = k6 * IC * IBS
- function_4(k7, IC, IBS) = k7 * IC * IBS
- function_5(k8, PFC) = k8 * PFC
- function_6(BCRmax, BCRt, HFC, BS) = BCRmax / (1 + (BCRt / HFC)^BS)
- function_7(HCSmax, HFC, HCSt, HS) = HCSmax / (1 + (HFC / HCSt)^HS)
- function_8(k9, ACAT, HFC) = k9 * ACAT * HFC
- function_9(k10, CEH, HCE) = k10 * CEH * HCE
- function_10(k11, PFC) = k11 * PFC
- function_11(khrs, HLDLRsS, HFC) = khrs * HLDLRsS / HFC
- function_12(k15, VLDLC, LPL) = k15 * VLDLC * LPL
- function_13(k17, IDLC, HSL) = k17 * IDLC * HSL
- function_14(k18, LDLC, HLDLRs) = k18 * LDLC * HLDLRs
- function_15(k20, PLDLRs, LDLC) = k20 * PLDLRs * LDLC
- function_16(kprs, PLDLRsS, PFC) = kprs * PLDLRsS / PFC
- function_17(k23, ACAT, PFC) = k23 * ACAT * PFC
- function_18(k24, CEH, PCE) = k24 * CEH * PCE
- function_19(k26, PFC, NHDL, LCAT) = k26 * PFC * NHDL * LCAT
- function_20(PCSmax, PFC, PPCt, PCSS) = PCSmax / (1 + (PFC / PPCt)^PCSS)
- function_21(k27, HDLC, CETP) = k27 * HDLC * CETP
- function_22(k28, HDLC, CETP) = k28 * HDLC * CETP
- function_23(k29, HDLC, SRB1) = k29 * HDLC * SRB1